Caption: Metabolic overview of the Acetobacterium genus. Major metabolic pathways have been biochemically and genetically verified in Acetobacterium woodii, and predicted metabolisms are based upon the presence of each operon and similarity of predicted amino acid sequences. Pathways and accessory components framed in blue are encoded by all sequenced Acetobacterium strains. Pathways denoted in red are found in only a subset of Acetobacterium strains. Metabolic pathways denoted in green (e.g., glycine betaine, caffeate, and 2,3-butanediol) are linked to the Wood-Ljungdahl pathway.
Paper: Defining Genomic and Predicted Metabolic Features of the Acetobacterium Genus. Daniel E. Ross, et al. mSystems. 2020 Sep-Oct;5(5):e00277-20. PMC7498680, F5
Pathway figure: Metabolic overview of the Acetobacterium genus
